Class: transporter

Members:
High affinity cationic amino acid transporter 1: SLC7A1 (solute carrier family 7 member 1)
Low affinity cationic amino acid transporter 2: SLC7A2 (solute carrier family 7 member 2)
Cationic amino acid transporter 3: SLC7A3 (solute carrier family 7 member 3)
Cationic amino acid transporter 4: SLC7A4 (solute carrier family 7 member 4)
Probable cationic amino acid transporter: SLC7A14 (solute carrier family 7 member 14)
L-type amino acid transporter 1: SLC7A5 (solute carrier family 7 member 5)
L-type amino acid transporter 2: SLC7A8 (solute carrier family 7 member 8)
y+L amino acid transporter 1: SLC7A7 (solute carrier family 7 member 7)
y+L amino acid transporter 2: SLC7A6 (solute carrier family 7 member 6)
b0,+-type amino acid transporter 1: SLC7A9 (solute carrier family 7 member 9)
Asc-type amino acid transporter 1: SLC7A10 (solute carrier family 7 member 10)
Cystine/glutamate transporter: SLC7A11 (solute carrier family 7 member 11)
AGT1: SLC7A13 (solute carrier family 7 member 13)

Target family: SLC7 family